Pathway figure: Influence of the inflammatory cytokines on the status of insulin resistance
Paper: Mechanisms Linking Inflammation to Insulin Resistance. Li Chen, et al. Int J Endocrinol. 2015;2015:508409. PMC4468292, F1
Automatic matches of the figure's words to Homo sapiens gene names (unchecked): STAT3, TLR4, IRS1

Caption: Influence of the inflammatory cytokines on the status of insulin resistance. TNF-α causes insulin resistance by enhancing adipocyte lipolysis stimulating JNK and IKKβ/NF-κB pathway which may increase serine/threonine phosphorylation of IRS1. IL-6 induces IR by reducing the expression of GLUT4 and IRS-1 by activating the JAK-STAT signaling pathway and increasing SOCS3 expression, and IL-6 can also lead to IR in skeletal muscle by inducing TLR-4 gene expression through activation of STAT3; besides, TLR4 is suggested to be major upstream molecules in the activation of NF-κB. Besides, IL-6 is also found to induce IR by impairing the synthesis of glycogen through downregulating the expression of miR-200s and upregulating that of FOG-2.
